MNXR145433: Lipid (cold) A transport via ABC system (periplasm)

Reaction: H(+) (MNXM1) [side 1] + ADP (MNXM40333) [side 1] + Cold adapted KDO(2)-lipid (A) (MNXM738728) [side 2] + phosphate (MNXM9) [side 1] = ATP (MNXM3) [side 1] + Cold adapted KDO(2)-lipid (A) (MNXM738728) [side 1] + H2O (WATER) [side 1]
Mass and charge balanced. Transport between compartments.
Compounds:
- H(+) (MNXM1; mnx:PROTON), H, charge 1, SMILES [H+]
- ADP (MNXM40333; chebi:456216), C10H12N5O10P2, charge -3, SMILES NC1=NC=NC2=C1N=CN2[C@@H]1O[C@H](COP(=O)([O-])OP(=O)([O-])[O-])[C@@H](O)[C@H]1O
- Cold adapted KDO(2)-lipid (A) (MNXM738728; biggM:lipa_cold), C114H204N2O39P2, charge -4, SMILES CCCCCCC=CCCCCCCCC(=O)OC(CCCCCCCCCCC)CC(=O)NC1C(OCC2OC(OP(=O)([O-])O)C(NC(=O)CC(O)CCCCCCCCCCC)C(OC(=O)CC(O)CCCCCCCCCCC)C2O)OC(COC2(C(=O)[O-])CC(OC3(C(=O)[O-])CC(O)C(O)C(C(O)CO)O3)C(O)C(C(O)CO)O2)C(OP(=O)([O-])O)C1OC(=O)CC(CCCCCCCCCCC)OC(=O)CCCCCCCCCCCCC
- phosphate (MNXM9; chebi:43474), HO4P, charge -2, SMILES [H]OP(=O)([O-])[O-]
- ATP (MNXM3; chebi:30616), C10H12N5O13P3, charge -4, SMILES NC1=NC=NC2=C1N=CN2[C@@H]1O[C@H](COP(=O)([O-])OP(=O)([O-])OP(=O)([O-])[O-])[C@@H](O)[C@H]1O
- H2O (WATER; mnx:WATER), H2O, charge 0, SMILES [H]O[H]

The same reaction in each source database:
- BiGG LIPACabcpp (Lipid (cold) A transport via ABC system (periplasm)): ADP C10H12N5O10P2 [cytosol] + H+ [cytosol] + Phosphate [cytosol] + Cold adapted KDO(2)-lipid (A) [periplasm] = ATP C10H12N5O13P3 [cytosol] + H2O H2O [cytosol] + Cold adapted KDO(2)-lipid (A) [cytosol]
